MNXR104671: Triacylglycerol acylhydrolase (16:0/18:1(9Z)/16:0)

Reaction: hexadecanoate + 1,2-Diacyl-sn-glycerol (1-hexadecanoyl,2-(9Z)-octadecenoyl, 16:0/18:1(9Z)) = 1,3-dihexadecanoyl-2-(9Z-octadecenoyl)glycerol + H2O
Not balanced or not checked.
Compounds:
- hexadecanoate (MNXM108; chebi:7896), C16H31O2, charge -1, SMILES CCCCCCCCCCCCCCCC(=O)[O-]
- 1,2-Diacyl-sn-glycerol (1-hexadecanoyl,2-(9Z)-octadecenoyl, 16:0/18:1(9Z)) (MNXM145574; biggM:12dgr1601819Z)
- 1,3-dihexadecanoyl-2-(9Z-octadecenoyl)glycerol (MNXM133744; chebi:75688), C53H100O6, charge 0, SMILES CCCCCCCC/C=C\CCCCCCCC(=O)OC(COC(=O)CCCCCCCCCCCCCCC)COC(=O)CCCCCCCCCCCCCCC
- H2O (WATER; mnx:WATER), H2O, charge 0, SMILES [H]O[H]

The same reaction in each source database:
- BiGG TAGAH1601819Z160 (Triacylglycerol acylhydrolase (16:0/18:1(9Z)/16:0)): H+ + Hexadecanoate (n-C16:0) + 1,2-Diacyl-sn-glycerol (1-hexadecanoyl,2-(9Z)-octadecenoyl, 16:0/18:1(9Z)) = H2O H2O + Triacylglycerol (16:0/18:1(9Z)/16:0)
- ModelSEED rxn35099 (triacylglycerol acylhydrolase (16:0/18:1(9Z)/16:0); R_TAGAH1601819Z160): H2O + Triacylglycerol (16:0/18:1(9Z)/16:0) = H+ + Palmitate + 1,2-Diacyl-sn-glycerol (1-hexadecanoyl,2-(9Z)-octadecenoyl, 16:0/18:1(9Z))
